# chlorophyll a/b binding light-harvesting protein PcbE
KEGG ortholog K08922
Symbol: pcbE

[Functional classification]
KEGG Orthology (KO) > Brite Hierarchies > Protein families: metabolism > Photosynthesis proteins
Photosynthesis proteins > Antenna proteins > Chlorophyll a/b binding light-harvesting protein (PCB) - Prochlorophyta [OT]

[References]
Bibby TS et al. Low-light-adapted Prochlorococcus species possess specific antennae for each photosystem. Nature 424:1051-4 (2003) doi:10.1038/nature01933
